A KEGG ortholog group

Reactions catalysed
* (S)-Reticuline + Oxygen <=> (S)-Scoulerine + Hydrogen peroxide (R03831)

Pathways
* Isoquinoline alkaloid biosynthesis (map00950)
* Metabolic pathways (map01100)
* Biosynthesis of secondary metabolites (map01110)

Modules
* Sanguinarine biosynthesis, (S)-reticuline => sanguinarine (M00945)
* Noscapine biosynthesis, (S)-reticuline => noscapine (M00946)

Functional classification
* Enzymes > 1. Oxidoreductases > 1.21  Catalysing the reaction X-H + Y-H = X-Y > 1.21.3  With oxygen as acceptor > 1.21.3.3  this ortholog

The ortholog described above: reticuline oxidase
KEGG ortholog K00307
Symbol: BBE1
EC: 1.21.3.3

Cross-references
* GO: 0050468

References
* Hauschild K et al. Isolation and analysis of a gene bbe1 encoding the berberine bridge enzyme from the California poppy Eschscholzia californica. Plant Mol Biol 36:473-8 (1998) PMID:9484487
* Facchini PJ et al. Molecular characterization of berberine bridge enzyme genes from opium poppy. Plant Physiol 112:1669-77 (1996) PMID:8972604
